Reaction: H2O + 2-(S-Glutathionyl)acetyl glutathione <-> Reduced glutathione + 2-S-Glutathionyl acetate (SABIO-RK)